Compound: Dihomo-gamma-linolenate
KEGG compound C03242
Also called: Dihomo-gamma-linolenic acid; (8Z,11Z,14Z)-Icosatrienoic acid; (Z,Z,Z)-8,11,14-Eicosatrienoic acid; (Z,Z,Z)-8,11,14-Icosatrienoic acid; (Z,Z,Z)-8,11,14-Eicosatrienoate; (Z,Z,Z)-8,11,14-Icosatrienoate; 8,11,14-Eicosatrienoate; 8,11,14-Icosatrienoate; 8Z,11Z,14Z-Eicosatrienoic acid; (8Z,11Z,14Z)-Icosa-8,11,14-trienoic acid

[Properties]
* Formula: C20H34O2
* Exact mass: 306.2559
* Mol weight: 306.48

[Reactions]
* 8,11,14-Eicosatrienoyl-CoA + H2O <=> CoA + Dihomo-gamma-linolenate (R08182, EC 3.1.2.2)

[Pathways]
* Linoleic acid metabolism (map00591)
* Biosynthesis of unsaturated fatty acids (map01040)
* Metabolic pathways (map01100)

[Classification]
* Lipids > FA  Fatty acyls > FA01 Fatty Acids and Conjugates > FA0103 Unsaturated fatty acids > Polyunsaturated fatty acids

[Cross-references]
* CAS: 1783-84-2
* PubChem: 6112
* ChEBI: 53486
* LIPIDMAPS: LMFA01030158
* PDB-CCD: LAX[PDBj]
* J-GLOBAL: J110.768B
